Fatty acid beta-oxidation in Salmonella paratyphi A (strain AKU_12601)

Class: Lipid metabolism

Member: Fatty acid oxidation complex subunit alpha, gene fadB (SSPA3560), UniProt B5BIZ0, EC 4.2.1.17, 5.1.2.3, 5.3.3.8, 1.1.1.35
  a (3S)-3-hydroxyacyl-CoA + NAD(+) = a 3-oxoacyl-CoA + NADH + H(+) [RHEA:22432]
  a (3S)-3-hydroxyacyl-CoA = a (2E)-enoyl-CoA + H2O [RHEA:16105]
  a 4-saturated-(3S)-3-hydroxyacyl-CoA = a (3E)-enoyl-CoA + H2O [RHEA:20724]
  (3S)-3-hydroxybutanoyl-CoA = (3R)-3-hydroxybutanoyl-CoA [RHEA:21760]
  a (3Z)-enoyl-CoA = a 4-saturated (2E)-enoyl-CoA [RHEA:45900]
  a (3E)-enoyl-CoA = a 4-saturated (2E)-enoyl-CoA [RHEA:45228]
  Function: Involved in the aerobic and anaerobic degradation of long-chain fatty acids via beta-oxidation cycle. Catalyzes the formation of 3-oxoacyl-CoA from enoyl-CoA via L-3-hydroxyacyl-CoA. It can also use D-3-hydroxyacyl-CoA and cis-3-enoyl-CoA as substrate.
  Evidence for the pathway: by sequence model
Member: 3-ketoacyl-CoA thiolase, gene fadI (SSPA0439), UniProt B5BBA0, EC 2.3.1.16
  an acyl-CoA + acetyl-CoA = a 3-oxoacyl-CoA + CoA [RHEA:21564]
  Location: Cytoplasm
  Evidence for the pathway: by sequence model
Member: Fatty acid oxidation complex subunit alpha, gene fadJ (SSPA0440), UniProt B5BBA1, EC 4.2.1.17, 5.1.2.3, 1.1.1.35
  a (3S)-3-hydroxyacyl-CoA = a (2E)-enoyl-CoA + H2O [RHEA:16105]
  a 4-saturated-(3S)-3-hydroxyacyl-CoA = a (3E)-enoyl-CoA + H2O [RHEA:20724]
  a (3S)-3-hydroxyacyl-CoA + NAD(+) = a 3-oxoacyl-CoA + NADH + H(+) [RHEA:22432]
  (3S)-3-hydroxybutanoyl-CoA = (3R)-3-hydroxybutanoyl-CoA [RHEA:21760]
  Location: Cytoplasm
  Evidence for the pathway: by sequence model
